MNXR121920: myo-inositol-tetrakisphosphate phosphohydrolase

Reaction: 1D-myo-inositol 1,2,5,6-tetrakisphosphate + H2O = 1D-myo-inositol 1,2,6-trisphosphate + phosphate
Mass and charge balanced.
EC numbers: 3.1.3.62 (multiple inositol-polyphosphate phosphatase)

The same reaction in each source database:
- KEGG R13244 (myo-inositol-tetrakisphosphate phosphohydrolase): 1D-myo-Inositol 1,2,5,6-tetrakisphosphate + H2O <=> 1D-myo-Inositol 1,2,6-trisphosphate + Orthophosphate
- MetaCyc RXN-7244: D-myo-inositol (1,2,5,6) tetrakisphosphate + H2O => D-myo-inositol (1,2,6) trisphosphate + phosphate
- Rhea 77119: 1D-myo-inositol 1,2,5,6-tetrakisphosphate + H2O = 1D-myo-inositol 1,2,6-trisphosphate + phosphate
- ModelSEED rxn24268 (RXN-7244.c): H2O + 1D-myo-inositol (1,2,5,6) tetrakisphosphate = Phosphate + 1D-myo-inositol (1,2,6) trisphosphate
- ModelSEED rxn30889 (RXN-7244; reac_915): H2O + 1D-myo-inositol (1,2,5,6) tetrakisphosphate = Phosphate + 1D-myo-inositol (1,2,6) trisphosphate
